Drug: Deanol (BAN)
KEGG drug D07777
Also called: Dimethylaminoethanol

Properties
  Formula: C4H11NO
  Exact mass: 89.0841
  Mol weight: 89.14

Efficacy
  Nootropic

Classification
  Anatomical Therapeutic Chemical (ATC) classification > N NERVOUS SYSTEM > N06 PSYCHOANALEPTICS > N06B PSYCHOSTIMULANTS, AGENTS USED FOR ADHD AND NOOTROPICS > N06BX Other psychostimulants and nootropics > N06BX04 Deanol

Comment
  ATC code: N06BX04
  Chemical structure group: DG00977

Cross-references
  CAS: 108-01-0
  PubChem: 96024475
  LigandBox: D07777
  NIKKAJI: J5.068G
